Organism: Homo sapiens

Complexes listed under this subunit:
[this subunit] x2 [PDB; PDB:7npq, PDB:5nnt, PDB:6s6m, PDB:7pdc, PDB:5nnm, PDB:4eyc]

Subunit: CAMP